Pathway: polypeptide chain elongation
Organism: Lactobacillus johnsonii (strain CNCM I-12250 / La1 / NCC 533)

Class: Protein biosynthesis

Member: Elongation factor P 1, gene efp1 (LJ_0620), UniProt Q74HT9
  Location: Cytoplasm
  Function: Involved in peptide bond synthesis. Stimulates efficient translation and peptide-bond synthesis on native or reconstituted 70S ribosomes in vitro. Probably functions indirectly by altering the affinity of the ribosome for aminoacyl-tRNA, thus increasing their reactivity as acceptors for peptidyl transferase (By similarity).
Member: Elongation factor P 2, gene efp2 (LJ_1553), UniProt Q74IL7
  Location: Cytoplasm
  Function: Involved in peptide bond synthesis. Stimulates efficient translation and peptide-bond synthesis on native or reconstituted 70S ribosomes in vitro. Probably functions indirectly by altering the affinity of the ribosome for aminoacyl-tRNA, thus increasing their reactivity as acceptors for peptidyl transferase (By similarity).
